Relations of Homo sapiens ANKRD52 in Comparative Toxicogenomics Database, through Pathway Commons
This database curates links between chemicals and genes. Its gene-to-gene pairs are inferred by rule, often only because both genes are linked to the same chemical, so the cited papers may not show a direct effect.

ANKRD52 has its expression controlled by PIK3CA [PMID 20453058].
ANKRD52 has its state changed by AQP7 [PMID 11972053, 32406909]; AQP9 [PMID 11972053, 19341753, 32406909]; AS3MT [PMID 28537708, 32406909]; CTSL [PMID 23968587, 32406909]; GSTO1 [PMID 16930657, 32406909]; PNP [PMID 12928150, 19248796, 32406909]; SLCO1B1 [PMID 16479312, 32406909].
ANKRD52 is affected by 2-palmitoylglycerol [PMID 37199045]; FR900359 [PMID 37730182]; amosite asbestos [PMID 29626692]; aristolochic acid A [PMID 33212167]; arsenite(3-) [PMID 32406909]; benzo[a]pyrene [PMID 27901495]; butanal [PMID 26079696]; crocidolite asbestos [PMID 29626692]; dicrotophos [PMID 28302478]; ivermectin [PMID 32959892]; leflunomide [PMID 28988120]; methylmercury chloride [PMID 28001369]; temozolomide [PMID 31758290]; valproic acid [PMID 25979313].
ANKRD52 is in a complex with G3BP1.